NDC80
Organism: Homo sapiens

Complexes listed under this subunit:
1. NDC80, NUF2 [PDB; PDB:8g0p]
2. KNL1-MIS12-NDC80-SPC24-ZWINT complex: NDC80, ZWINT, SPC24, KNL1, MIS12 [CORUM; PMID 15824131]
3. Ndc80 complex: NDC80, SPC24, NUF2, SPC25 [CORUM, Compleat, ComplexPortal, Havugimana2012, KEGG-MEDICUS, SIGNOR, hu.MAP2; PMID 12925767, 23418356, 15661517, 14699129, 14755292, 15509863; PDB:2ve7]